Pathway figure: ARGs transmission network within poultry production systems
Paper: The gut resistome in poultry production: microbial ecology, antibiotic use, and sustainable control approaches. Zonghui Jian, et al. Front Microbiol. 2026 Feb 24;17(NA). PMC12971721, F3

Caption: ARGs transmission network within poultry production systems. The model illustrates multiscale ARGs transmission routes. Vertical transmission occurs via maternal transfer, hatchery contamination, and early-life colonization. Horizontal transmission occurs via feed, drinking water, litter, air, and biofilms. Environmental dissemination via poultry manure contributes to soil, water, and crop contamination. These pathways form feedback loops that reintroduce ARGs into animals and humans. Network analysis highlights MGEs-mediated gene exchange between commensal and pathogenic bacteria
